type 4 fimbrial biogenesis protein FimT (fimT, PA4549)

Organism: Pseudomonas aeruginosa PAO1
Location: Cytoplasmic Membrane
General function: type IV pilus biogenesis, protein secretion by the type II secretion system
Specific function: protein transporter activity, endodeoxyribonuclease activity, producing 5'-phosphomonoesters